Reactions and enzymes of one metabolic pathway
- phosphoenolpyruvate mutase (EC 5.4.2.9): phosphoenolpyruvate = 3-phosphonopyruvate
   note: natural substrates
   ids: KEGG R00661; MetaCyc PHOSPHOENOLPYRUVATE-MUTASE-RXN; BRENDA BR48374
- phosphonoacetaldehyde reductase (NADH) (EC 1.1.1.309): 2-hydroxyethylphosphonate + NAD+ = phosphonoacetaldehyde + NADH + H+
   note: natural substrates
   ids: MetaCyc RXN-9009; BRENDA BR49249
- methylphosphonate synthase (EC 1.13.11.73): 2-hydroxyethylphosphonate + O2 = methylphosphonate + HCO3-
   note: natural substrates
   ids: MetaCyc RXN-13856; BRENDA BR50256
- phosphonopyruvate decarboxylase (EC 4.1.1.82): 3-phosphonopyruvate = 2-phosphonoacetaldehyde + CO2
   note: natural substrates
   ids: KEGG R04053; MetaCyc 4.1.1.82-RXN; SABIO-RK 3786; BRENDA BR48645
Gene names in square brackets are Swiss-Prot proteins with that EC number.

Pathway: methylphosphonate biosynthesis (MetaCyc pathway; reactions matched in BKMS-react)